Novel therapies targeting hypoxia mechanism to treat pancreatic cancer
Novel therapies targeting hypoxia mechanism to treat pancreatic cancer. Wenhao Luo, et al. Chin J Cancer Res. 2021 Apr 30;33(2):216-231. PMC8181875, F1

Mechanisms of novel strategies targeting PSCs and hypoxia environment. Activated PSCs show increased expressions of collagen-I and α-smooth muscle actin, which are important for cancer progression and metastasis. Activated PSCs also secrete IL-6, stromal cell-derived factor-1 and transforming growth factor-β, which are associated with tumor progression and metastasis. A study demonstrated that HIF-1α increases the secretion of C-C motif chemokine ligand 2 to recruit macrophages, accelerating the activation of PSCs. Hypoxia can induce PSCs to secrete IL-6, which in turn promotes the progression of pancreatic cancer through the JAK2/STAT3 and mitogen-activated protein kinase pathways. Curcumin inhibits the tumor-stromal crosstalk by inhibiting the IL-6/ERK/NF-κB pathway, and activation of PSCs is inhibited by curcumin under hypoxic conditions. PSC, pancreatic stellate cell; IL, interleukin; HIF, hypoxia-inducible factor; CXCL2, chemokine 2; SDF-1, stromal cell derived factor-1.

Automatic matches of the figure's words to Homo sapiens gene names (unchecked): CXCL2, PSC, IL16, JAK2, STAT3
Automatic matches of the figure's words to Mus musculus gene names (unchecked): Hif1a, Cxcl2, Il16, Jak2, Stat3, ap, Apk
